UMP biosynthesis via salvage pathway in Wolinella succinogenes (strain ATCC 29543 / DSM 1740 / CCUG 13145 / JCM 31913 / LMG 7466 / NCTC 11488 / FDC 602W) (Vibrio succinogenes)

Class: Pyrimidine metabolism

Sub-pathway: UMP from uracil
Step 1 of 1: Uracil phosphoribosyltransferase, gene upp (WS1653), UniProt Q7M8H6, EC 2.4.2.9
  UMP + diphosphate = 5-phospho-alpha-D-ribose 1-diphosphate + uracil [RHEA:13017]
  Cofactors: Mg(2+)
  Regulation: Allosterically activated by GTP.
  Evidence for the pathway: by sequence model
